Representative genes that responded to [BF/S+L/Ep] treatment
Stimulatory effect of Echinacea purpurea extract on the trafficking activity of mouse dendritic cells: revealed by genomic and proteomic analyses. Shu-Yi Yin, et al. BMC Genomics. 2010;11:612-612. PMC3091753, F3

Pathway analysis of representative genes that responded to [BF/S+L/Ep] treatment. A prototypical cell was constructed from 37 representative genes that responded to treatment with [BF/S+L/Ep] in vitro from 4 h to 12 h. A, Genes whose expression was up-regulated (more than doubled) are colored red, and those whose expression was down-regulated (to less than half) are shown in green. Selected regions of the network highlight several groups of genes. Group 1, Immune response related genes. Group 2, Adhesion molecules and cytoskeleton; cell movement related genes. Group 3, Cell cycle, cell proliferation and apoptosis related genes. Gene networks were analyzed with the Ingenuity Pathways program. B, The TRANSPATH Professional 7.1 database was searched to assess possible signaling pathways, networks or potential interactions among the responsive genes/target molecules in DCs treated with [BF/S+L/Ep]. The 37 genes that were up- or down-regulated at least 2-fold compared to controls were analyzed. Specifically, connections (hits) within 7 genes were employed as the parameter for the current search. Five postulated key molecules/pathways; JNK2 (c-Jun NH2-terminal kinase 2), PP2C-α (protein phosphatase 2C-alpha), AKT (protein kinase B), ERK (extracellular signal-related kinase) and MAPKAPK (MAPK-activated protein kinase 2) that may be activated by [BF/S+L/Ep] treatment are predicted with arrows. The green rhombuses indicate the upstream transcription factors of responsive genes.

Candidate Homo sapiens genes, from OCR of the figure and alias matching: CXCL2, OSCAR, MMP8, SLA, AMOT, NCAM2, PPBP, CDH10, TWSG1, IKBKG, APC, NFKB1, ABCE1, ACSS1, ASB2, SYCP1, DMC1, RBM14, SOX6, SERPINB2, NRXN1, PER2, RBP1, MAPKAPK2, AKT2, XIAP, KLB, HTT, SRF, SP1, AHRR
